A KEGG ortholog group

Diseases
  X-linked syndromic intellectual developmental disorder (H00658)

Functional classification
  KEGG Orthology (KO) > Brite Hierarchies > Protein families: genetic information processing > Chromosome and associated proteins
  Chromosome and associated proteins > Eukaryotic type > Histone modification proteins > HAT complexes > MSL complex

The ortholog described above: male-specific lethal 3
KEGG ortholog K18403
Symbol: MSL3

Genes in model organisms
  Homo sapiens (human): MSL3, MSL3B
  Mus musculus (house mouse): Msl3, Msl3l2
  Drosophila melanogaster (fruit fly): msl-3
  Rattus norvegicus (rat): Msl3l2, Msl3

References
  Huang J et al. Structural insight into the regulation of MOF in the male-specific lethal complex and the non-specific lethal complex. Cell Res 22:1078-81 (2012) doi:10.1038/cr.2012.72
  Gorman M et al. Molecular characterization of the male-specific lethal-3 gene and investigations of the regulation of dosage compensation in Drosophila. Development 121:463-75 (1995) PMID:7768187
